benzene degradation II (aerobic)

Organisms with evidence: Pseudomonas sp. CF600
Source: MetaCyc
The source copy stores no step order; order and directions below are inferred from shared metabolites.

Identifier: PWY-8386
Pathway class: Benzene Degradation
Expected taxonomic range: Bacteria

Steps:
1. benzene + oxygen + NADH + H+ => phenol + H2O + NAD+ (EC 1.14.13.236; RXN-23320)
   enzyme: benzene monooxygenase, gene not recorded
2. phenol + oxygen + NADH + H+ => catechol + H2O + NAD+ (EC 1.14.13.244; RXN-17503)
   enzyme: phenol 2-monooxygenase (NADH) [Pseudomonas sp. CF600], encoded by dmpM (P19731) + dmpL (P19730) + dmpN (P19732) + dmpO (P19733) + dmpP (P19734); cofactors: a [2Fe-2S] iron-sulfur cluster, FAD
3. catechol + oxygen + NADH + H+ => pyrogallol + H2O + NAD+ (EC 1.14.13.236; RXN-23321)
   enzyme: catechol 3-monooxygenase, gene not recorded

Genes (5): dmpM, dmpL, dmpN, dmpO, dmpP
